Pathway figure: CNP action in the SRG
Paper: cGMP inhibition of type 3 phosphodiesterase is the major mechanism by which C-type natriuretic peptide activates CFTR in the shark rectal gland. Hugo R. De Jonge, et al. Am J Physiol Cell Physiol. 2014 Feb 15;306(4):C343-C353. PMC3919979, F9
Possible Homo sapiens genes, matched automatically to the figure's text: GC, CNP, CFTR

Caption: Hypothetical model of CNP action in the SRG. CNP binds to and activates a CNP-selective receptor guanylyl cyclase at the basolateral membrane (designated NPR-B), resulting in cGMP elevation. Endogenous cGMP, but not membrane-permeable and nonhydrolyzable cGMP analogs, compete with cAMP for degradation by a type 3 phosphodiesterase (PDE3A) situated in the apical membrane, resulting in a local rise of cAMP levels. Cyclic AMP in the apical compartment, through activation of cAMP-dependent protein kinase (PKA), causes multisite phosphorylation (Pn) of the regulatory (R) domain of cystic fibrosis transmembrane conductance regulator (CFTR) and opening of the CFTR chloride channel (pathway 1, solid lines). Activation of CFTR by CNP is dependent on basal cAMP production by adenylyl cyclase (AC), which is inhibited by somatostatin through a specific receptor coupled to the inhibitory G protein Gαi. The operation of 3 other potential cGMP signaling pathways (dotted lines), i.e., cGMP activation of the type II isoform of cGMP-dependent protein kinase (cGKII) anchored through myristoyl groups to the apical membrane (pathway 2), cGMP cross-activation of PKA (pathway 3), and direct allosteric activation of CFTR by cGMP (pathway 4), is virtually excluded by the experiments reported here, identifying pathway 1 as the predominant, if not sole signaling pathway operating in the SRG epithelial cells. We emphasize that the positioning of PDE3A in the apical membrane in close vicinity to CFTR is entirely hypothetical and based on analogy with a recent PDE3-CFTR signaling model in human airway epithelial cells ().
